KLK2 (Homo sapiens): relations recorded in Comparative Toxicogenomics Database
Pathway Commons computed the links between genes from records about chemicals. Many just mean that two genes share a chemical or a treatment in the cited papers.

KLK2 has its expression controlled by AR [PMID 16020662, 16705743, 16751804, 17045208, 17277772, 18066052 and 1 more]; TOP2B [PMID 20601956].
KLK2 is affected by (+)-catechin [PMID 24763279]; 17alpha-ethynylestradiol [PMID 10687981]; 17beta-estradiol [PMID 10687981]; 17beta-hydroxy-17-methylestra-4,9,11-trien-3-one [PMID 16751804, 17010675]; 17beta-hydroxy-5alpha-androstan-3-one [PMID 16705743, 17277772, 18066052, 20601956, 23708653, 29581250]; Isobavachin [PMID 37019376]; N-benzyloxycarbonyl-L-leucyl-L-leucyl-L-leucinal [PMID 12376534]; Resveratrol [PMID 10606230, 18586690]; Riluzole [PMID 30280407]; amphotericin B [PMID 28534445]; benzo[a]pyrene [PMID 27901495]; bicalutamide [PMID 15638997, 23708653]; calcitriol [PMID 21592394]; colforsin daropate hydrochloride [PMID 16751804]; copper(II) sulfate [PMID 19549813]; curcumin [PMID 18719366]; cyproterone acetate [PMID 10687981]; dutasteride [PMID 17636412]; enzalutamide [PMID 29581250]; etoposide [PMID 20601956]; flutamide [PMID 31586605]; formaldehyde [PMID 23649840]; genistein [PMID 15378649]; isoflavones [PMID 17374662]; mibolerone [PMID 10606230].
KLK2 is affected by palbociclib [PMID 23708653]; paracetamol [PMID 26690555]; quercetin [PMID 11238180]; sirolimus [PMID 21036700]; testosterone [PMID 12376534, 16705743, 17277772, 18066052, 21036700, 21592394 and 1 more]; thapsigargin [PMID 30280407]; vorinostat [PMID 17218635].
KLK2 is in a complex with AR.